Protein: DIPK1C (divergent protein kinase domain 1C)
Species: Homo sapiens
Database: PhosphoSitePlus regulatory sites
Protein type: Membrane protein, integral
UniProt: Q0P6D2

Modified sites with a known effect (1):
- S51 phosphorylation: RAHPGVLsERCTDEK | domain PIP49_N | process: neural plasticity; apoptosis, inhibited | PMID 35858575
